remdesivir
Mus musculus, Comparative Toxicogenomics Database, MeSH C000606551

Remdesivir results in decreased expression of mRNA:
- Esrrb, Gata4, Nanog, Pdgfra, Sox17, Sox2 (PMID 35605700)

Remdesivir results in increased expression of mRNA:
- Cdx2, Gata3 (PMID 35605700)

Effects on cell and tissue processes:
- remdesivir results in decreased blastocyst development, in Blastocyst, Cells, Cultured (PMID 35605700)
- remdesivir results in increased cell death, in Blastocyst, Cells, Cultured (PMID 35605700)
- remdesivir results in decreased viral genome replication, in Lung (PMID 31924756)
- remdesivir results in decreased viral life cycle, in Brain, Cell Line, Tumor (PMID 29511076)
- remdesivir results in decreased viral RNA genome replication, in Brain, Cell Line, Tumor (PMID 29511076)
